# Ddes_0528, DESPIG_03026 regulon

Organism: Desulfovibrio desulfuricans subsp. desulfuricans str. ATCC 27774
Source: RegPrecise 3
Regulator type: Transcription factor
Size: 2 genes in 2 operons
Method: comparative genomics reconstruction; positions are relative to the first gene's start codon

Regulated operons:
- hcpR2. Site: TTGTGACTACAGTCACAG at -162 (score 6.3). Genes: hcpR2 (Ddes_0528): transcriptional regulator, Crp/Fnr family.
- Ddes_1164. Site: TTGTGCGTATACTCACAG at -99 (score 5.9). Genes: Ddes_1164: Cupin 2 conserved barrel domain protein.

Biological process: Nitrosative stress response
Regulator family: CRP
Regulator locus tag: Ddes_0528
Regulog: Ddes_0528, DESPIG_03026 - Desulfovibrionales
